Automatic matches of the figure's words to Homo sapiens gene names (unchecked): MMP9, MMP2, TGFA, RXFP3

Caption: Relaxin signaling pathway in the treatment of gout and hyperuricemia with plantain. Note: orange is the common target of gout and hyperuricemia, green is the target of gout, blue is the target of hyperuricemia, and yellow is the other signaling pathways that may be involved in this pathway.
Paper: Potential Molecular Mechanisms of Plantain in the Treatment of Gout and Hyperuricemia Based on Network Pharmacology. Pei Liu, et al. Evid Based Complement Alternat Med. 2020;2020:3023127. PMC7603577, Figure 9
Pathway figure: Relaxin signaling pathway in the treatment of gout and hyperuricemia with plantain
